Possible Homo sapiens genes, matched automatically to the figure's text: TRIM25, RNF5, IRF3, MAVS, NBR1, TBK1, IRF7, TRAF3, TRIM35
Possible Mus musculus genes, matched automatically to the figure's text: Trim25, Rnf5, Irf3, Mavs, Nbr1, Tbk1, Irf7, Traf3, Trim35

Caption: RIG-I signalling pathway and its interaction with the influenza A virus polymerase subunits. Centre left to centre bottom: the RIG-I signalling pathway is activated upon binding of an RNA ligand, such as the 5′ppp-dsRNA region of the influenza virus promoter, by the CTD of RIG-I. A subsequent ATP-dependent conformational change exposes two N-terminal CARDs of RIG-I and promotes RIG-I translocation along the RNA and formation of a RIG-I oligomer. One of the host proteins that potentiates RIG-I signalling is PKR activating protein (PACT), which binds to the CTD domain of RIG-I and enhances ATPase activity. RIG-I filament formation brings RIG-I CARDs into close proximity, facilitating formation of a CARD tetramer. The tetramer is stabilised by ubiquitin chains that are added by TRIM25. The RIG-I complex then migrates towards the mitochondrial outer membrane, where it associates with MAVS. The interaction between the CARD domains of RIG-I and MAVS nucleates MAVS filament formation. MAVS aggregation induces binding of TRAF family E3 ubiquitin ligases to MAVS, which potentiate recruitment of IKKs. Activated IKKε and TBK1 phosphorylate transcriptional factors IRF3 and IRF7, while transcriptional factor NF-κB is activated by the IKKα/β/γ complex. The activated IRF3, IRF7 and NF-κB translocate into the nucleus where they induce transcriptional activation of IFN and pro-inflammatory cytokine genes. Top left: the influenza virus RNA polymerase shields viral promoter from RIG-I recognition. Polymerase subunits also bind RIG-I in an ‘ESIE’-motif-dependent manner and interact with PACT. Middle: PB2 binding to MAVS is associated with inhibition of IFN expression and is attributed either to its N-terminal domain or to PB2 amino acids 588 and 292. PB1 induces degradation of MAVS by forming a complex with MAVS, RNF5 and NBR1. PB1 induces Lys27-linked ubiquitination of MAVS by RNF5, which is then recognised by NBR1 that targets ubiquitinated MAVS for autophagic degradation. Bottom right: PB2 (residues 490–759) binds to TRAF3 and prevents its Lys63-linked polyubiquitination by TRIM35, disrupting the formation of TRAF3-MAVS complex and preventing activation of TBK1 and IKKε kinases. TRIM35, in turn, induces Lys48-linked polyubiquitination of PB2, targeting it for proteasomal degradation. PB2 is also targeted to mitochondria via residues L7, L10 and N9. Bottom left: PA inhibits IFN production by binding to IRF3 and precluding its phosphorylation and nuclear translocation
Paper: The influenza virus RNA polymerase as an innate immune agonist and antagonist. Elizaveta Elshina, et al. Cell Mol Life Sci. 2021;78(23):7237-7256. PMC8532088, F2
Pathway figure: Influenza virus RNA polymerase as an innate immune agonist and antagonist
